A human disease entry

## Pathogens
human T-lymphotropic virus type 1

The disease described above: HTLV1-associated myelopathy
KEGG disease H01724
Also called: Tropical spastic paraparesis
Category: Immune system disease; Nervous system disease

Human T lymphotropic virus type I (HTLV-I)-associated myelopathy/tropical spastic paraparesis (HAM/TSP) is a chronic progressive myelopathy characterized by bilateral pyramidal tract involvement with sphincteric disturbances. HTLV-1 is the etiologic agent of HAM/TSP. Although the majority of HTLV-1-infected individuals remain asymptomatic during their lifetime, approximately one percent of this population develops a myelopathy consisting of a chronic inflammation of the white and gray matter of the spinal cord. Early in the disease process the leptomeninges, blood vessels and parenchyma are infiltrated with CD4+, CD8+, B lymphocytes and foamy macrophages, whereas later in the disease CD8+ lymphocytes predominate with subsequent progression to a relatively acellular, atrophic pattern with axonal and myelin degeneration.

## Classification
Human diseases in ICD-11 classification > 08 Diseases of the nervous system > Multiple sclerosis or other white matter disorders > 8A45  Secondary white matter disorders

## Cross-references
ICD-11: 8A45.00
MeSH: D015493

## References
Cook LB et al. HTLV-1: persistence and pathogenesis. Virology 435:131-40 (2013) doi:10.1016/j.virol.2012.09.028
Pillat MM et al. HTLV-1-associated myelopathy/tropical spastic paraparesis (HAM/TSP): still an obscure disease. Cent Nerv Syst Agents Med Chem 11:239-45 (2011) doi:10.2174/1871524911106040239
Araya N et al. Human T-lymphotropic virus type 1 (HTLV-1) and regulatory T cells in HTLV-1-associated neuroinflammatory disease. Viruses 3:1532-48 (2011) doi:10.3390/v3091532
Nakamura T. HTLV-I-associated myelopathy/tropical spastic paraparesis (HAM/TSP): the role of HTLV-I-infected Th1 cells in the pathogenesis, and therapeutic strategy. Folia Neuropathol 47:182-94 (2009)
Goncalves DU et al. HTLV-1-associated myelopathy/tropical spastic paraparesis (HAM/TSP) inflammatory network. Inflamm Allergy Drug Targets 7:98-107 (2008) doi:10.2174/187152808785107642
